Class: enzyme

Ligands:
- compound 32 [PMID: 31675166] (inhibitor, inhibition; pIC50 6.7; human; PMID 31675166)

Target: kallikrein related peptidase 8
Family: S1: Chymotrypsin
Genes: human KLK8; mouse Klk8; rat Klk8